(S)-Corytuberine (cpd17711) in ModelSEED biochemistry

formula C19H21NO4, charge 0; SMILES COc1ccc2c(c1O)-c1c(O)c(OC)cc3c1[C@H](C2)N(C)CC3; InChIKey WHFUDAOCYRYAKQ-LBPRGKRZSA-N

Synonyms: (+)-corytuberine; (6aS)-2,10-dimethoxy-6-methyl-5,6,6a,7-tetrahydro-4H-dibenzo[de,g]quinoline-1,11-diol

KEGG C17591; MetaCyc CPD-9935; ChEBI 81200

Formed in:
- NADPH + O2 + (+)-Reticuline => 2 H2O + NADP + (S)-Corytuberine (rxn14005, EC 1.14.21.-)
- O2 + (+)-Reticuline + Reduced flavin <=> 2 H2O + 2 H+ + Flavin + (S)-Corytuberine (rxn43004, EC 1.14.19.51)
- O2 + (+)-Reticuline + reduced [NADPH--hemoprotein reductase] <=> 2 H2O + 2 H+ + (S)-Corytuberine + oxidized [NADPH--hemoprotein reductase] (rxn53168)
Consumed in:
- S-Adenosyl-L-methionine + (S)-Corytuberine <=> S-Adenosyl-homocysteine + Magnoflorine (rxn14200, EC 2.1.1.-, 2.1.1.337)